MNXR194137: reaction in the MetaNetX namespace

Reaction: UDP (MNXM1102128) + carminate (MNXM1364339) + 2 H(+) (MNXM1) = UDP-alpha-D-glucose (MNXM1364019) + kermesate (MNXM527659)
Mass and charge balanced.
Compounds:
- UDP (MNXM1102128; chebi:58223), C9H11N2O12P2, charge -3, SMILES O=C1C=CN([C@@H]2O[C@H](COP(=O)([O-])OP(=O)([O-])[O-])[C@@H](O)[C@H]2O)C(=O)N1
- carminate (MNXM1364339; chebi:149531), C22H18O13, charge -2, SMILES CC1=C(C(=O)[O-])C(O)=CC2=C1C(=O)C1=C(O)C([C@@H]3O[C@H](CO)[C@@H](O)[C@H](O)[C@H]3O)=C([O-])C(O)=C1C2=O
- H(+) (MNXM1; mnx:PROTON), H, charge 1, SMILES [H+]
- UDP-alpha-D-glucose (MNXM1364019; chebi:58885), C15H22N2O17P2, charge -2, SMILES O=C1C=CN([C@@H]2O[C@H](COP(=O)([O-])OP(=O)([O-])O[C@H]3O[C@H](CO)[C@@H](O)[C@H](O)[C@H]3O)[C@@H](O)[C@H]2O)C(=O)N1
- kermesate (MNXM527659; chebi:149530), C16H9O8, charge -1, SMILES CC1=C(C(=O)[O-])C(O)=CC2=C1C(=O)C1=C(C2=O)C(O)=C(O)C=C1O
EC numbers: 2.4.1.M65

The same reaction in each source database:
- MetaCyc RXN-21541: UDP-alpha-D-glucose + kermesate => carminate + UDP + H+
- Rhea 63752: kermesate + UDP-alpha-D-glucose = carminate + UDP + 2 H(+)
